Ligand: progesterone
Type: metabolite, approved drug

Targets:
- CatSper1 [CATSPER1] (activator, full agonist, non-selective; pEC50 8.0-8.1; human; PMID 21412339, 21412338)
- CatSper2 [CATSPER2] (activator, full agonist, selective; pEC50 8.1; human; PMID 21412339, 21412338)
- CatSper3 [CATSPER3] (activator, full agonist, selective; pEC50 8.1; human; PMID 21412339, 21412338)
- CatSper4 [CATSPER4] (activator, full agonist, selective; pEC50 8.1; human; PMID 21412339, 21412338)
- Glycine Receptor (All subtypes) (subunit-specific, inhibition; α2 > α1, α1β; PMID 11522328)
- Mineralocorticoid receptor [NR3C2] (antagonist, non-selective; pIC50 11.0; human; PMID 8282004)
- Progesterone receptor [PGR] (agonist, selective; pEC50 8.8; human; PMID 9667968)
- Progesterone receptor [PGR] (agonist; pKi 8.5; human; Affinity at human PR-A; PMID 9464360)
- TRPC5 [TRPC5] (channel blocker, inhibition; pIC50 5.3; human; PMID 21108630)